Tetracycline biosynthesis (KEGG pathway)

25 reactions in ModelSEED biochemistry, ordered through shared intermediates.

1. ATP + Acetyl-CoA + H2CO3 <=> ADP + Phosphate + H+ + Malonyl-CoA
  Acetyl-CoA:carbon-dioxide ligase (ADP-forming), rxn00533; EC 6.4.1.2; dG'0 -2.0 +/- 0.4 kcal/mol (eQuilibrator)
2. 2 S-Adenosyl-L-methionine + 4-Dedimethyl-6-dehydro-anhydrotetracycline <=> 2 S-Adenosyl-homocysteine + 2 H+ + Anhydrotetracycline
  S-adenosyl-L-methionine:4-amino-anhydrotetracycline N-methyltransferase, rxn16053; EC 2.1.1.-
3. NADPH + O2 + H+ + Anhydrotetracycline => H2O + NADP + 12-Dehydrotetracycline
  anhydrotetracycline,NADPH:oxygen oxidoreductase (6-hydroxylating), rxn02851; EC 1.14.13.38
4. NADPH + H+ + 12-Dehydrotetracycline <=> NADP + Tetracycline
  R05459, rxn03758
5. H2O + ATP + L-Glutamine + Malonyl-CoA <=> PPi + AMP + L-Glutamate + H+ + Malonamoyl-CoA
  malonyl-CoA:L-glutamine amido-ligase (AMP-forming), rxn16057; EC 6.3.5.-, 6.3.5.M2; dG'0 -7.7 +/- 0.7 kcal/mol (eQuilibrator)
6. 8 Malonyl-CoA + Malonamoyl-CoA <=> 8 CoA + 8 CO2 + 18-Carbamoyl-3,5,7,9,11,13,15,17-octaoxo-octadecanoyl-[acp]
  R06641, rxn07131; EC 2.3.1.-
7. NADH + H+ + 18-Carbamoyl-3,5,7,9,11,13,15,17-octaoxo-octadecanoyl-[acp] <=> NAD + 18-Carbamoyl-9-hydroxy-3,5,7,11,13,15,17-octaoxo-octadecanoyl-[acp]
  R06642, rxn07132; EC 1.1.1.-
8. 18-Carbamoyl-9-hydroxy-3,5,7,11,13,15,17-octaoxo-octadecanoyl-[acp] <=> 2 H2O + Nonaketamide monocyclic intermediate
  R09187, rxn16049; EC 4.2.1.-
9. Nonaketamide monocyclic intermediate <=> Nonaketamide tricyclic intermediate
  R09188, rxn16050
10. Nonaketamide tricyclic intermediate <=> Pretetramid
  R09196, rxn16058
11. S-Adenosyl-L-methionine + Pretetramid <=> S-Adenosyl-homocysteine + H+ + 6-Methylpretetramide
  S-adenosyl-L-methionine:pretetramid C-methyltransferase, rxn16051; EC 2.1.1.-, 2.1.1.M31
12. NADPH + O2 + H+ + 6-Methylpretetramide => H2O + NADP + 4-Hydroxy-6-methylpretetramide
  6-methylpretetramide,NADPH:oxygen oxidoreductase (4-hydroxylating), rxn14053; EC 1.14.-.-, 1.14.13.232
13. NADPH + O2 + H+ + 4-Hydroxy-6-methylpretetramide => H2O + NADP + 4-Dedimethylamino-4-oxo-anhydrotetracycline
  4-hydroxy-6-methylpretetramide,NADPH:oxygen oxidoreductase (12a-hydroxylating), rxn14292; EC 1.14.-.-, 1.14.13.233
14. H2O2 + 2 Cl- + 2 4-Dedimethylamino-4-oxo-anhydrotetracycline => 2 H2O + 2 4-Dedimethylamine-4-oxo-anhydro-7-Cl-tetracycline
  4-keto-anhydrotetracycline:FADH2 oxidoreductase (7-halogenating), rxn03756; EC 1.14.14.-
15. 4-Dedimethyl-6-dehydro-anhydrotetracycline => 4-Dedimethylamino-4-oxo-anhydrotetracycline
  R09197, rxn16059
16. O2 + H+ + Cl- + FADH2 + 4-Dedimethylamino-4-oxo-anhydrotetracycline => 2 H2O + FAD + 4-Dedimethylamine-4-oxo-anhydro-7-Cl-tetracycline
  4-keto-anhydrotetracycline:FADH2 oxidoreductase (7-halogenating), rxn39500
17. 4-Aminoanhydrochlortetracycline => 4-Dedimethylamine-4-oxo-anhydro-7-Cl-tetracycline
  R09199, rxn16061
18. 2 S-Adenosyl-L-methionine + 4-Aminoanhydrochlortetracycline <=> 2 S-Adenosyl-homocysteine + 2 H+ + Anhydrochlortetracycline
  S-adenosyl-L-methionine:4-aminoanhydrochlortetracycline N-methyltransferase, rxn16062; EC 2.1.1.-
19. NADPH + O2 + H+ + Anhydrochlortetracycline => H2O + NADP + 5a,11a-Dehydrochlortetracycline
  anhydrochlortetracycline,NADPH:oxygen oxidoreductase (6-hydroxylating), rxn16055; EC 1.14.13.38
20. NADPH + 5a,11a-Dehydrochlortetracycline <=> NADP + Chlortetracycline
  R09194, rxn16056
21. 2 NADPH + 2 O2 + 2 H+ + 6-Methylpretetramide => 2 H2O + 2 NADP + 4-Dedimethylamino-4-oxo-anhydrotetracycline
  R09190, rxn16052; EC 1.14.-.-
22. NADPH + H+ + 5a,11a-Dehydrooxytetracycline <=> NADP + Oxytetracycline
  R09192, rxn16054
23. 12-Dehydrotetracycline => 5a,11a-Dehydrooxytetracycline
  R09198, rxn16060
24. 8 Malonyl-CoA + Malonamoyl-CoA + ACP <=> 9 CoA + 8 CO2 + 18-Carbamoyl-3,5,7,9,11,13,15,17-octaoxo-octadecanoyl-[acp]
  unnamed reaction, rxn39741
25. NADPH + H+ + 18-Carbamoyl-3,5,7,9,11,13,15,17-octaoxo-octadecanoyl-[acp] <=> NADP + 18-Carbamoyl-9-hydroxy-3,5,7,11,13,15,17-octaoxo-octadecanoyl-[acp]
  unnamed reaction, rxn39742

Contained in: Biosynthesis of secondary metabolites